Relations of Homo sapiens GSTA3 in HumanCyc, through Pathway Commons
Pathway Commons derived these pairs by rule from the database's reactions. Any PMIDs belong to those reactions, and may not test the pair.

GSTA3 catalyses a step that follows the step catalysed by ESD [PMID 4436331]; ETHE1 [PMID 19136963, 23144459]; GSR [PMID 923580, 947404, 1569062, 4448168, 8182750, 8203914 and 20 more]; GSS [PMID 7646467, 8182750, 8203914, 8331657, 8431482, 9551553 and 17 more]; HAGH; N6AMT1 [PMID 21193388]; TRMT112 [PMID 21193388]; TST [PMID 25225291].
GSTA3 catalyses a step that precedes the step catalysed by CLCN6; SLC4A10; SLC4A8 [PMID 11133997].
GSTA3 controls consumption of 1-chloro-2,4-dinitrobenzene [PMID 8182750, 8203914, 8331657, 8431482, 9551553, 9839448 and 15 more].
GSTA3 controls production of S-(2,4-dinitrophenyl)glutathione(1-) [PMID 8182750, 8203914, 8331657, 8431482, 9551553, 9839448 and 15 more]; chloride.